Reaction: H2O + dCTP <-> dCMP + Diphosphate (SABIO-RK)

Arabidopsis thaliana: In phosphorous-containing anhydrides (EC 3.6.1), NUDT1 (Q9CA40). Source: A nudix enzyme removes pyrophosphate from dihydroneopterin triphosphate in the folate synthesis pathway of bacteria and plants (PMID 15611104).
  H2O + dCTP => Diphosphate + dCMP; cofactor Mg2+
Escherichia coli: 8-oxo-dGTP diphosphatase (EC 3.6.1.55), mutT (P08337). Source: Multiple enzyme activities of Escherichia coli MutT protein for sanitization of DNA and RNA precursor pools (PMID 15850400).
  H2O + dCTP => dCMP + Diphosphate; cofactor Mg2+; rate law Michaelis-Menten; recombinant; pH 8, 30 °C; concentration(dCTP) 0.0001 to 0.005 M, Km(dCTP) 0.0013 M, concentration(Mg2+) 0.008 M, Vmax 4.667e-05 mol s^-1 g^-1, Vmax/Km(dCTP) 0.035 l g^-1 s^-1
Escherichia coli: (d)CTP diphosphatase (EC 3.6.1.65).
  dCTP + H2O => dCMP + Diphosphate; rate law Michaelis-Menten; recombinant; pH 9, 37 °C; kcat/Km(dCTP) 0.00018 ± 6e-05 M^-1 s^-1, concentration(unknown compound) 3.333e-07 to 1.667e-06 katal l^-1, kcat 14.3 ± 0.5 s^-1, concentration(dCTP) 0.0001 to 0.004 M, Vmax 0.00095 ± 3.333e-05 katal g^-1, concentration(Mg2+) 0.005 M, Km(dCTP) 0.000767 ± 8.3e-05 M
Leishmania major: dUTP diphosphatase (EC 3.6.1.23), O15826. Source: Kinetic properties and inhibition of the dimeric dUTPase-dUDPase from Leishmania major (PMID 11420444).
  dCTP + H2O => Diphosphate + dCMP; rate law Michaelis-Menten; pH 8, 25 °C; concentration(unknown compound) 3e-07 M, Km(dCTP) 0 to 0.0025 M, kcat/Km(dCTP) 5000 M^-1 s^-1, concentration(dCTP) 5e-07 to 0.0005 M, kcat 13 s^-1
Mycobacterium smegmatis: ATP diphosphatase (EC 3.6.1.8).
  H2O + dCTP => Diphosphate + dCMP; rate law Michaelis-Menten; recombinant; pH 9.6, 37 °C; kcat/Km(dCTP) 216.7 M^-1 s^-1, concentration(unknown compound) 0.05 mg/ml, kcat 0.5167 ± 0.1 s^-1, concentration(Mg2+) 0.005 M, Km(dCTP) 0.0023 ± 0.0007 M, concentration(dCTP) 0.0001 to 0.002 M, Vmax 1.333e-05 ± 3.333e-06 mol s^-1 g^-1